Relations of Homo sapiens MAL2 in Comparative Toxicogenomics Database, through Pathway Commons
Pathway Commons computed the links between genes from records about chemicals. Many just mean that two genes share a chemical or a treatment in the cited papers.

MAL2 has its expression controlled by NOG [PMID 27188386]; TGFB1 [PMID 30165855].
MAL2 is affected by (-)-demecolcine [PMID 23649840]; (-)-epigallocatechin 3-gallate [PMID 22079256]; 17beta-estradiol [PMID 30165855]; 2,2',5,5'-tetrachlorobiphenyl [PMID 36804509]; 2,3,7,8-tetrachlorodibenzodioxine [PMID 20106945, 21632981]; 2-palmitoylglycerol [PMID 37199045]; Arsenic [PMID 32525701]; CGP 52608 [PMID 28238834]; all-trans-retinoic acid [PMID 21934132]; aristolochic acid A [PMID 33212167]; azathioprine [PMID 22623647]; benzo[a]pyrene [PMID 21632981, 27901495]; benzo[a]pyrene diol epoxide I [PMID 26238291]; bisphenol A [PMID 30951980, 32145629, 32156529, 36232920, 37581432]; caffeine [PMID 35688186]; carbamazepine [PMID 25979313]; choline [PMID 17616785]; chromium(6+) [PMID 30690063]; cocaine [PMID 15009677]; copper(II) sulfate [PMID 19549813]; cyclosporin A [PMID 20106945]; dicrotophos [PMID 28302478]; dorsomorphin [PMID 27188386]; entinostat [PMID 26272509, 27188386]; hydrogen peroxide [PMID 20044591].
MAL2 is affected by mercury dibromide [PMID 26272509, 27188386]; ozone [PMID 23033980]; paracetamol [PMID 21420995, 22230336, 29067470, 33387578]; phenylmercury acetate [PMID 26272509, 27188386]; potassium chromate [PMID 22079256, 22714537]; quercetin [PMID 21632981]; silicon dioxide [PMID 25895662]; silver molecular entity [PMID 29703973]; trichostatin A [PMID 24935251, 26272509, 27188386]; tunicamycin [PMID 29453283]; urethane [PMID 28818685]; valproic acid [PMID 17963808, 23179753, 24383497, 24935251, 25192806, 25979313 and 3 more].
MAL2 is in a complex with RORA.